EC 1.7.5.2: nitric oxide reductase (menaquinol)

Class: Oxidoreductases (EC 1.-.-.-) > Acting on other nitrogenous compounds as donors (EC 1.7.-.-) > With a quinone or similar compound as acceptor (EC 1.7.5.-)
Reaction catalysed:
- a menaquinol + 2 nitric oxide = nitrous oxide + a menaquinone + H2O
Rhea reactions: a menaquinol + 2 nitric oxide = nitrous oxide + a menaquinone + H2O (RHEA:30215)
